cysteine dioxygenase
Rhea reaction RHEA:20441

Enzyme classification: EC 1.13.11.20, cysteine dioxygenase
Equation: L-cysteine + O2 = 3-sulfino-L-alanine + H(+)
Participants:
- L-cysteine [L-cysteine zwitterion]: CHEBI:35235; formula C3H7NO2S, charge 0; SMILES [NH3+][C@@H](CS)C(=O)[O-]
- O2 [dioxygen]: CHEBI:15379; formula O2, charge 0; SMILES O=O
- 3-sulfino-L-alanine [3-sulfino-L-alanine(1−)]: CHEBI:61085; formula C3H6NO4S, charge -1; SMILES [NH3+][C@@H](CS(=O)[O-])C(=O)[O-]
- H(+) [hydron]: CHEBI:15378; formula H, charge 1; SMILES [H+]
Reaction SMILES (left to right): [NH3+][C@@H](CS)C(=O)[O-].O=O>>[NH3+][C@@H](CS(=O)[O-])C(=O)[O-].[H+]
Status: approved, chemically balanced.
Gene Ontology function: GO:0017172 cysteine dioxygenase activity
Cross-references: MetaCyc CYSTEINE-DIOXYGENASE-RXN; Reactome R-HSA-1614645.5; KEGG R00893

Enzymes curated in Swiss-Prot (19 proteins, 15 organisms):
- Arabidopsis thaliana (Mouse-ear cress): PCO3, Plant cysteine oxidase 3 (Q1G3U6; physiological direction left-to-right; experimental; PMID:29848548, PMID:24599061); PCO2, Plant cysteine oxidase 2 (Q8LGJ5; physiological direction left-to-right; experimental; PMID:24599061, PMID:29848548, PMID:33207269); PCO1, Plant cysteine oxidase 1 (Q9LXG9; physiological direction left-to-right; experimental; PMID:24599061, PMID:29848548); PCO5, Plant cysteine oxidase 5 (Q9LXT4; physiological direction left-to-right; experimental; PMID:29848548, PMID:32868422, PMID:33207269, PMID:24599061); PCO4, Plant cysteine oxidase 4 (Q9SJI9; physiological direction left-to-right; experimental; PMID:29848548, PMID:32868422, PMID:33207269, PMID:24599061)
- Bacillus subtilis (strain 168): cdoA, Cysteine dioxygenase (O32085; experimental; PMID:16855246)
- Homo sapiens (Human): CDO1, Cysteine dioxygenase type 1 (Q16878; physiological direction left-to-right; experimental; PMID:17135237)
- Mus musculus (Mouse): Cdo1, Cysteine dioxygenase type 1 (P60334; physiological direction left-to-right; experimental; PMID:16492780)
- Rattus norvegicus (Rat): Cdo1, Cysteine dioxygenase type 1 (P21816; physiological direction left-to-right; experimental; PMID:9824269)
- Trichophyton mentagrophytes (Arthroderma benhamiae): CDO1, Cysteine dioxygenase (D1MF76; experimental; PMID:21039937)
- Trichophyton mentagrophytes (strain ATCC MYA-4681 / CBS 112371) (Arthroderma benhamiae): CDO1, Cysteine dioxygenase (D4AN26; experimental; PMID:21039937)
- Ajellomyces capsulatus (strain G186AR / H82 / ATCC MYA-2454 / RMSCC 2432) (Darling's disease fungus) (Histoplasma capsulatum): CDO1, Cysteine dioxygenase (Q5RLY7)
- Bos taurus (Bovine): CDO1, Cysteine dioxygenase type 1 (Q3SZU4; physiological direction left-to-right; by similarity)
- Caenorhabditis briggsae: cdo-1, Cysteine dioxygenase (Q60TI7)
- Caenorhabditis elegans: cdo-1, Cysteine dioxygenase 1 (Q20893)
- Candida albicans (strain SC5314 / ATCC MYA-2876) (Yeast): CDG1, Cysteine dioxygenase CDG1 (Q5A3Z5)
- Danio rerio (Zebrafish) (Brachydanio rerio): cdo1, Cysteine dioxygenase type 1 (Q6NWZ9; physiological direction left-to-right; by similarity)
- Pongo abelii (Sumatran orangutan) (Pongo pygmaeus abelii): CDO1, Cysteine dioxygenase type 1 (Q5RBQ7; physiological direction left-to-right; by similarity)
- Schistosoma japonicum (Blood fluke): CDO, Cysteine dioxygenase (Q9U8F1)

Literature: PMID:5767301, PMID:16492780, PMID:16611640, PMID:17135237
